Hormonal Regulation of the Repair of UV Photoproducts in Melanocytes by the Melanocortin Signaling Axis.
Hormonal Regulation of the Repair of UV Photoproducts in Melanocytes by the Melanocortin Signaling Axis. Stuart G. Jarrett, et al. Photochem Photobiol. ;93(1):245-258. PMC5315647, F8

UV photodamage is repaired by the nucleotide excision repair genome maintenance pathway. In TC-nucleotide excision repair, a blocked RNA polymerase acts as the damage recognition signal whereas in GG-nucleotide excision repair, XPC initiates repair by locating the damage and recruiting the subunits of a large complex called transcription factor II H (containing XPB and XPD). These proteins initiate strand separation, enabling other nucleotide excision repair factors to bind, including XPA, replication protein A (RPA), XPG and excision repair cross-complementation group 1 (ERCC1)-XPF. Once ERCC1-XPF is positioned on DNA via its interaction with XPA, it incises the damaged strand 5' to the lesion, followed by XPG performing the 3' incision. Repair is completed by polymerases in combination with proliferating cell nuclear antigen replace the gap using the undamaged complementary strand for fidelity. Please see the following excellent recent reviews for more detail about nucleotide excision repair (, , )
